Type I iodothyronine deiodinase (DIO1) inhibition leading to altered amphibian metamorphosis
Adverse outcome pathway 189, AOP-Wiki. Short name: DIO1 inhib alters metamorphosis

Abstract:
This putative AOP describes an adverse outcome that results from the inhibition of Type I iodothyronine deiodinase (DIO1) during amphibian metamorphosis. Initial development of this AOP is based on literature in which amphibian deiodinases are genetically disrupted and prediction from tissue expression patterns. Chemical inhibition of DIO1, the molecular-initiating event (MIE), results in decreased transformation of thyroxine (T4) to the active form, 3,5,3’-triiodothyronine (T3), but also decreased inactivation of T3 to 3,3’,5’-triiodothyronine (rT3). Thyroid hormones (THs) are essential for normal sequential development of amphibian tissues and organs, and activities of the three deiodinases found in amphibians, as in mammals, function in a highly regulated balance. Therefore, chemicals that interfere with the DIO1 catalyzing reaction of T4 to T3 have the potential to cause insufficiency of the active form, but also disrupt the balance between active T3 and inactive rT3. Consequences of T4/T3/rT3 imbalance may vary based on timing of exposure and produce different effects in different tissues at different developmental stages. For example, T3 insufficiency due to DIO1 inhibition in the African clawed frog, Xenopus laevis, within several days post-fertilization (pre-metamorphosis) could affect brain development, and like the DIO2 enzyme, DIO1 inhibition in peripheral tissues through the larval phase and post-metamorphic climax may cause alterations in limb development, intestinal remodeling, gill resorption and/or tail resorption.

Events in order:
1. Molecular initiating event: Inhibition, Deiodinase 1 [molecular level]
2. Key event: Decreased, Triiodothyronine (T3) [tissue level]
3. Key event: Decreased, Triiodothyronine (T3) in tissues [tissue level]
4. Adverse outcome: Altered, Amphibian metamorphosis [organ level]

Causal links:
- Inhibition, Deiodinase 1 leads to Decreased, Triiodothyronine (T3) in tissues (adjacent, evidence moderate, quantitative understanding low)
- Decreased, Triiodothyronine (T3) in tissues leads to Altered, Amphibian metamorphosis (adjacent, evidence high, quantitative understanding moderate)

Taxa (evidence): African clawed frog (low)
Life stages: Development (high)
Sex: Unspecific (high)

Evidence for chemical initiation (Inhibition, Deiodinase 1):
Propylthiouracil (PTU) is the prototypical DIO1 inhibitor in mammals, although teleostean and amphibian DIO1 enzymes are less sensitive to inhibition by PTU (Orozco et al., 2003; Kuiper et al., 2006). Olker et al. (2019) identified 22 DIO1-specific inhibitors using a human recombinant DIO1 enzyme (e.g., genistein, 6-methyl-2-thiouracil, sulfasalazine). Another well-known inhibitor of DIO1 (and DIO2 and 3) is iopanoic acid (IOP). Renko et al. (2003, 2015) pointed out that IOP is actually a substrate of DIO1 (and DIO2 and 3) which is in line with its action as a competitive inhibotor. In fact, many compounds inhibit all three DIO isoforms. Olker et al. (2019) identified 93 compounds that inhibit DIOs 1, 2 and 3.

Regulatory relevance (Altered, Amphibian metamorphosis):
Altered metamorphosis is a critical apical endpoint evaluated as part of regulatory test guideline studies (OECD, 2009, 2015; US EPA 2009, 2015). Measurable effects on metamorphic rates can be an indication of endocrine disruption, and more specifically thyroid disruption, due to the requirement of thyroid hormone for amphibians to undergo metamorphosis. Although this outcome is evaluated at the level of the individual organism, delayed or arrested metamorphosis can have implications toward population-level effects; however, significant effects on metamorphic rates are typically considered in a weight-of-evidence evaluation to determine a chemical's potential to cause thyroid disruption.

References:
Galton, V.A., Schneider, M.J., Clark, A.S., St. Germain, D.L. (2009). “Life without thyroxine to 3,5,3’-triiodothyronine conversion: studies in mice devoid of the 5’-deiodinases.” Endocrinology 150(6): 2957–2963.
Kuiper, G.G.J.M., Klootwijk, W., Morvan-Dubois, G., Destree, O., Darras, V.M., Van der Geyten, S., Demeneix, B.A., Visser, T.J. (2006). “Characterization of recombinant Xenopus laevis Type I Iodothyronine deiodinase: Substitution of a proline residue in the catalytic center by serine (Pro132Ser) restores sensitivity to 6-propyl-2-thiouricil.” Endocrinology 147(7): 3519-3529.
Morvan-Dubois, G., Demeneix, B.A., Sachs, L.M. (2008). “Xenopus laevis as a model for studying thyroid hormone signaling: From development to metamorphosis.” Mol Cell Endocrinol. 293: 71-79.
Morvan-Dubois, G., Sebillot, A., Kuiper, G.G.J.M., Verhoelst, C.H.J., Darras, V.M., Visser, T.J., Demeneix, B.A. (2006). “Deiodinase activity is present in Xenopus laevis during early embryogenesis.” Endocrinolgy 147(10): 4941-4949.